E3 ubiquitin ligase activities of KEAP1 and AHR
When NRF2 Talks, Who's Listening?. Nobunao Wakabayashi, et al. Antioxid Redox Signal. 2010 Dec 1;13(11):1649-1663. PMC2966480, F4

E3 ubiquitin ligase activities of KEAP1 and AHR. KEAP1 binds with CUL3, RBX1, and E2 to facilitate the ubiquitination of NRF2, leading its enhanced degradation by the proteasome. Ligand-bound AhR assembles a CUL4B-based E3 ubiquitin ligase complex to mediate a nongenomic signaling pathway for influencing estrogen and androgen actions. ER, estrogen receptor; AR, androgen receptor.

Possible Homo sapiens genes, matched automatically to the figure's text: AHR, ARNT, KEAP1, CUL3, AR, RBX1
Possible Mus musculus genes, matched automatically to the figure's text: Ahr, Arnt, Keap1, Cul3, Ar, Rbx1
